Organism: Shewanella halifaxensis (strain HAW-EB4)

Member: Cysteine desulfurase IscS, gene iscS (Shal_1572), UniProt B0TNY1, EC 2.8.1.7
  (sulfur carrier)-H + L-cysteine = (sulfur carrier)-SH + L-alanine [RHEA:43892]
  Cofactors: pyridoxal 5'-phosphate
  Location: Cytoplasm
  Evidence for the pathway: by sequence model

Pathway: iron-sulfur cluster biosynthesis (cofactor biosynthesis) in Shewanella halifaxensis (strain HAW-EB4).
